Platelet degranulation

Organism: Homo sapiens
Source: Reactome R-HSA-114608; GO: platelet degranulation (GO:0002576)

Parent pathway: Response to elevated platelet cytosolic Ca2+

Platelets function as exocytotic cells, secreting a plethora of effector molecules at sites of vascular injury. Platelets contain a number of distinguishable storage granules including alpha granules, dense granules and lysosomes. On activation platelets release a variety of proteins, largely from storage granules but also as the result of apparent cell lysis. These act in an autocrine or paracrine fashion to modulate cell signaling.
Alpha granules contain mainly polypeptides such as fibrinogen, von Willebrand factor, growth factors and protease inhibitors that that supplement thrombin generation at the site of injury. Dense granules contain small molecules, particularly adenosine diphosphate (ADP), adenosine triphosphate (ATP), serotonin and calcium, all recruit platelets to the site of injury.
The molecular mechanism which facilitates granule release involves soluble NSF attachment protein receptors (SNAREs), which assemble into complexes to form a universal membrane fusion apparatus. Although all cells use SNAREs for membrane fusion, different cells possess different SNARE isoforms. Platelets and chromaffin cells use many of the same chaperone proteins to regulate SNARE-mediated secretion (Fitch-Tewfik & Flaumenhaft 2013).
References, PMID: 14630798, 23805129

Steps (the source gives no order):

Step 1: Release of platelet cytosolic components
Platelet releasate contains a range of proteins that do not originate in specialized storage granules. In some cases platelet lysis may contribute to the presence of these proteins in the platelet relesate.
Platelet releasate cytosolic proteins [cytosol] -> Platelet releasate cytosolic proteins [extracellular region]
Where:
  Platelet releasate cytosolic proteins = any of TUBA4A, CALM1, PLEK, VCL(1-1134), WDR1, SOD1, BRPF3, TTN, POTEKP, HABP4, FLNA, TLN1, STXBP2, ENDOD1, ANXA5, TAGLN2, MANF
References, PMID: 14630798

Step 2: Release of (inferred) platelet cytosolic components
Platelet releasate contains a range of proteins that do not originate in specialized storage granules. In some cases platelet lysis may contribute to the presence of these proteins in the platelet relesate.
Platelet releasate (inferred) cytosolic proteins [cytosol] -> Platelet releasate (inferred) cytosolic proteins [extracellular region]
Where:
  Platelet releasate (inferred) cytosolic proteins = any of CAP1, CFL1, PFN1, PPIA
References, PMID: 14630798

Step 3: Exocytosis of Proactivator polypeptide
After Platelet activation 'Proactivator polypeptide' from the lysosomal lumen is released in to the extracellular platelet releasate.
PSAP,CHID1 [lysosomal lumen] -> PSAP,CHID1 [extracellular region]
Where:
  PSAP,CHID1 = any of PSAP(60-142), CHID1
References, PMID: 14630798

Step 4: Surface deployment of platelet alpha granule membrane components
Constituents of the platelet alpha granule membrane are incorporated into the platelet membrane following exocytosis of granule content.
Platelet alpha granule membrane components that are released on degranulation [platelet alpha granule membrane] -> Platelet alpha granule membrane components that are released on degranulation [plasma membrane]
Where:
  Platelet alpha granule membrane components that are released on degranulation = any of Alpha IIb Beta 3 Integrin, CD36, CD9, PECAM1, SELP, APLP2, PCDH7, PHACTR2, TMX3, CYB5R1, LY6G6F, CD109, LHFPL2, SYTL4
  Alpha IIb Beta 3 Integrin = complex of ITGA2B(32-?), ITGB3(27-?)
References, PMID: 8467233

Step 5: Exocytosis of platelet dense granule content
ADP is the most important constituent of dense granules, essential for recruiting platelets to the site of vascular injury. Other components include ATP, Ca++, GDP, GTP, Mg++, orthophospate, pyrophosphate, and serotonin.
Platelet dense granule content [platelet dense granule lumen] -> Platelet dense granule content [extracellular region]
Where:
  Platelet dense granule content = any of ADP, ATP, Ca2+, GDP, GTP, Mg2+, Pi, PPi, 5HT, TIMP3, LGALS3BP, RARRES2, SEPP1 (SELENOP), SERPINA4, SPP2, ITIH3, ITIH4, APOH, CDC37L1, CLEC3B, CTSW, ECM1, FAM3C, polyP
  5HT = serotonin(1+)
  polyP = polyphosphate
References, PMID: 4426930, 19073150, 4809565, 1435334, 4132863
Leads on, in another pathway, to: factor XIII cleaved tetramer + 2 Ca++ -> factor XIIIa + 2 factor XIII B chain (in Fibrin formation)

Step 6: Surface deployment of platelet dense granule membrane components
Constituents of the platelet dense granule membrane are incorporated into the platelet membrane following exocytosis of granule content.
Platelet dense granule membrane components [platelet dense granule membrane] -> Platelet dense granule membrane components [plasma membrane]
Where:
  Platelet dense granule membrane components = any of LAMP2, CD63, SELP, RAB27B
References, PMID: 1435334, 1377048, 8743190

Step 7: Release of platelet secretory granule components
Platelet releasate contains a range of proteins that do not originate in specialized storage granules. In some cases platelet lysis may contribute to the presence of these proteins in the platelet relesate.
Platelet releasate secretory granule proteins [secretory granule lumen] -> Platelet releasate secretory granule proteins [extracellular region]
Where:
  Platelet releasate secretory granule proteins = any of TF, APOA1(25-267), SCG3
References, PMID: 14630798

Step 8: ABCC4 accumulation of dense granule contents
ABCC4 (Multidrug resistance protein 4 /MOAT-B) is a member of the MRP/ABCC subfamily of ATP-binding cassette transporters, capable of pumping a wide variety of endogenous and xenobiotic anionic compounds out of the cell. ABCC4 also transports molecules involved in cellular signalling, including ADP, cyclic nucleotides, eicosanoids, urate and conjugated steroids. ABCC4 utilises the energy generated from the hydrolysis of ATP for these transport activities. ABCC4 has a dual localisation in polarised cells that suggests a key function in cellular protection and extracellular signalling pathways. It is also highly expressed on platelet dense granule membranes where it is believed to contribute to the accumulation of dense granule content.
ADP [cytosol] + H2O [cytosol] + ATP [cytosol] -> ADP [platelet dense granule lumen] + Pi [cytosol] + H+ [cytosol]
Catalysed by: ABCC4 [platelet dense granule membrane], ABC-type transporter activity
References, PMID: 18353444, 15297306

Step 9: Exocytosis of platelet alpha granule contents
Alpha granules contain mainly polypeptides such as fibrinogen, von Willebrand factor, growth factors and protease inhibitors that supplement thrombin generation at the site of injury. In addtion to their role in hemostasis, platelets also contain angiogenesis stimulators and inhibitors (Italiano et al. 2008).
Platelet alpha granule contents [platelet alpha granule lumen] -> Platelet alpha granule contents [extracellular region]
Where:
  Platelet alpha granule contents = any of ALB, PPBP(35-128), factor V (F5), F8, fibrinogen, FN1(32-2477), PF4(48-101), FucT-MMRN1(20-1228), PPBP(55-128), SPARC, PLG(20-810), SERPINE1, PF4(32-101), TGF beta, VWF(23-763), APP(18-770), HRG, SERPINA1, A2M, CFD, KNG1(19-644), Hepatocyte growth factor, SERPING1, PDGF dimer, Pro-EGF, VEGFs, SERPINF2, Alpha actinins, SRGN, CLU(23-449), F13A1(1-732), TIMP1, 11xCbxE-PROS1, TMSB4X, ALDOA, GAS6(39-678), THBS1 trimer, Insulin-like growth factors, ISLR, A1BG, AHSG, ORM1, ORM2, SERPINA3, QSOX1, APOOL, PCYOX1L, FERMT3, NHLRC2, SCCPDH, GTPBP2, OLA1, FAM49B (CYRIB), MAGED2, TEX264, TOR4A, VTI1B
  fibrinogen = complex of 2 FGG, 2 FGB(31-491), 2 FGA(20-866)
  FucT-MMRN1(20-1228): with O-fucosyl-L-threonine at 216, O-fucosyl-L-threonine at 265
  TGF beta = any of TGFB1(30-278), TGFB2, TGFB3, LEFTY2
  Hepatocyte growth factor = complex of HGF(32-494), HGF(495-728)
  PDGF dimer = any of PDGF A homodimer, PDGF AB heterodimer, PDGF B homodimer
  PDGF A homodimer = complex of 2 PDGFA-1
  PDGF AB heterodimer = complex of PDGFA-1, PDGFB(21-81)
  PDGF B homodimer = complex of 2 Processed PDGF-B
  Processed PDGF-B = any of PDGFB(21-81), PDGFB(82-241)
  VEGFs = any of VEGFB, VEGFA, VEGFC, VEGFD
  Alpha actinins = any of ACTN1, ACTN2, ACTN4
  11xCbxE-PROS1: with L-gamma-carboxyglutamic acid at 77, L-gamma-carboxyglutamic acid at 73, L-gamma-carboxyglutamic acid at 70, L-gamma-carboxyglutamic acid at 67, L-gamma-carboxyglutamic acid at 66, L-gamma-carboxyglutamic acid at 61, L-gamma-carboxyglutamic acid at 60, L-gamma-carboxyglutamic acid at 57, L-gamma-carboxyglutamic acid at 55, L-gamma-carboxyglutamic acid at 48, L-gamma-carboxyglutamic acid at 47
  THBS1 trimer = complex of 3 THBS1
  Insulin-like growth factors = any of IGF1, IGF2(25-91)
References, PMID: 15790929, 501196, 2110384, 6457647, 6603475, 287022, 3965505, 9684805, 6338048, 5789664, 17962514, 2531289, 1737102, 2752154, 6414553, 7306699, 23640497, 5084810, 444675, 14630798, 6946465, 3457014, 59727, 47244, 8467233, 8514871, 6459901
Leads on, in another pathway, to: kallikrein + alpha2-macroglobulin -> kallikrein:alpha2-macrogloulin (in Regulation of FXIIa and plasma kallikrein activity); factor XIa binds PAI-1 (in Regulation of clotting cascade); FIX binds PROS1 (in Regulation of clotting cascade); factor XIa binds C1 Inh (in Regulation of clotting cascade); factor V -> factor Va + factor V activation peptide (thrombin catalyst) (in Amplification and propagation of coagulation cascade); factor XIIa binds HRG (in Regulation of FXIIa and plasma kallikrein activity); TFPIα binds FV intermediate and protein S (in Regulation of clotting cascade); factor XIa binds PN2 (in Regulation of clotting cascade)

Step 10: Release of Calumenin
After Platelet activation 'Calumenin' from the endoplasmic reticulum lumen is released in to the extracellular platelet releasate.
CALU [endoplasmic reticulum lumen] -> CALU [extracellular region]
References, PMID: 14630798, 6457647

Step 11: Release of 78 kDa glucose-regulated protein
After Platelet activation '78 kDa glucose-regulated protein' from the endoplasmic reticulum lumen is released in to the extracellular platelet releasate.
HSPA5 [endoplasmic reticulum membrane] -> HSPA5 [extracellular region]
References, PMID: 14630798, 6457647

Participating genes (128): A1BG, A2M, ABCC4, ACTN1, ACTN2, ACTN4, AHSG, ALB, ALDOA, ANXA5, APLP2, APOA1, APOH, APOOL, APP, BRPF3, CALM1, CALU, CAP1, CD109, CD36, CD63, CD9, CDC37L1, CFD, CFL1, CHID1, CLEC3B, CLU, CTSW, CYB5R1, CYRIB, ECM1, EGF, ENDOD1, F13A1, F5, F8, FAM3C, FERMT3, FGA, FGB, FGG, FLNA, FN1, GAS6, GTPBP2, HABP4, HGF, HRG, HSPA5, IGF1, IGF2, ISLR, ITGA2B, ITGB3, ITIH3, ITIH4, KNG1, LAMP2, LEFTY2, LGALS3BP, LHFPL2, LY6G6F, MAGED2, MANF, MMRN1, NHLRC2, OLA1, ORM1, ORM2, PCDH7, PCYOX1L, PDGFA, PDGFB, PECAM1, PF4, PFN1, PHACTR2, PLEK, PLG, POTEKP, PPBP, PPIA, PROS1, PSAP, QSOX1, RAB27B, RARRES2, SCCPDH, SCG3, SELENOP, SELP, SERPINA1, SERPINA3, SERPINA4, SERPINE1, SERPINF2, SERPING1, SOD1, SPARC, SPP2, SRGN, STXBP2, SYTL4, TAGLN2, TEX264, TF, TGFB1, TGFB2, TGFB3, THBS1, TIMP1, TIMP3, TLN1, TMSB4X, TMX3, TOR4A, TTN, TUBA4A, VCL, VEGFA, VEGFB, VEGFC, VEGFD, VTI1B, VWF, WDR1